prephenate dehydrogenase (NADP+)
EC 1.3.1.13
Class: Oxidoreductases > Acting on the CH-CH group of donors > With NAD+ or NADP+ as acceptor
Systematic name: prephenate:NADP+ oxidoreductase (decarboxylating)
Also called: prephenate dehydrogenase (ambiguous); prephenate (nicotinamide adenine dinucleotide phosphate) dehydrogenase; prephenate dehydrogenase (NADP)

Reaction:
prephenate + NADP+ = 4-hydroxyphenylpyruvate + CO2 + NADPH

Reactions in KEGG:
Prephenate + NADP+ <=> 3-(4-Hydroxyphenyl)pyruvate + CO2 + NADPH + H+ (R01730)

Substrates:
prephenate; NADP+

Products:
4-hydroxyphenylpyruvate; CO2; NADPH

Pathways:
Phenylalanine, tyrosine and tryptophan biosynthesis (map00400)
Metabolic pathways (map01100)
Biosynthesis of secondary metabolites (map01110)

Orthologs:
prephenate dehydrogenase (NADP+) (TYR1, K00211): budding yeast TYR1

History:
EC 1.3.1.13 created 1972

References:
Gamborg OL and Keeley FW. Aromatic metabolism in plants. I. A study of the prephenate dehydrogenase from bean plants. Biochim Biophys Acta 115:65-72 (1966) PMID:4379953
